Pathway figure: Epigenetic Regulation of the Wnt/Beta-Catenin Signaling Pathway in Cancer
Paper: Epigenetic Regulation of the Wnt/β-Catenin Signaling Pathway in Cancer. Ankita Sharma, et al. Front Genet. 2021;12:681053. PMC8450413, F4
Candidate Homo sapiens genes, from OCR of the figure and alias matching: BCL9, ADAM10, ADAM7, ADAM19, MYC
Candidate Mus musculus genes, from OCR of the figure and alias matching: ac, Bcl9, Adam10, Adam7, Adam19, Myc

Caption: Epigenetic machinery downstream to the Wnt signaling pathway. (A) β-catenin can form complexes with different epigenetic modulators and activate gene expression upon Wnt activation. CBP is a well-known interaction partner of β-catenin which helps in opening up of the chromatin by catalyzing H3K9 acetylation. (B) Histone demethylase KDM4 is recruited via BRG1, an interactor of β-catenin which stimulates the expression of the ADAM group of genes. (C) β-catenin can also form an elaborate complex with the chromatin remodelers composed of the MLL complex, Pygo and Bcl-9 leading to H3K4me3 modification. This activity requires prior ubiquitination of H2BK120.
